MVP (major vault protein)
Signalling relations curated in SPIKE. Organism: Homo sapiens.

Interacts with: YWHAZ [PMID 15161933]